oxadiazon
Xenopus laevis, Comparative Toxicogenomics Database, MeSH C012466

Interactions in context:
- oxadiazon binds to and results in increased activity of ESR1.L protein (PMID 33049310)
- oxadiazon binds to and results in increased activity of ESR2.L protein (PMID 33049310)
- oxadiazon binds to and results in increased activity of THRA.L protein (PMID 33049310)
